A compound

## Properties
Formula: C6H4Br2O2
Exact mass: 265.8578
Mol weight: 267.90

## Reactions
Bromoxynil + 2 NADPH + 2 H+ + Oxygen <=> this compound + 2 NADP+ + Hydrogen cyanide + H2O (R07779, EC 1.14.13.50)
2,6-Dibromophenol <=> this compound (R07784)
this compound <=> 2-Bromomaleylacetate (R07785)

## Pathways
Fluorobenzoate degradation (map00364)
Microbial metabolism in diverse environments (map01120)
Degradation of aromatic compounds (map01220)

This compound is 2,6-Dibromohydroquinone.
KEGG compound C16248

## Cross-references
CAS: 3333-25-3
PubChem: 47205556
ChEBI: 19390
J-GLOBAL: J13.024I
